Curated chemical-gene interactions, Comparative Toxicogenomics Database (part 4 of 4)
Organism: organism not stated

- [INS protein co-treated with the compound] results in increased expression of PRL4A1 mRNA (PMID 22634610)
- [INS protein co-treated with the compound] results in increased expression of PRL5A1 mRNA (PMID 22634610)
- [INS protein co-treated with the compound] results in increased expression of PRP4K mRNA (PMID 22634610)
- [INS protein co-treated with the compound] results in increased expression of PRPF19 mRNA (PMID 22634610)
- [INS protein co-treated with the compound] results in increased expression of PTCH1 mRNA (PMID 22634610)
- [INS protein co-treated with the compound] results in increased expression of PTN mRNA (PMID 22634610)
- [INS protein co-treated with the compound] results in increased expression of PTP4A2 mRNA (PMID 22634610)
- [INS protein co-treated with the compound] results in increased expression of PTPN11 mRNA (PMID 22634610)
- [INS protein co-treated with the compound] results in increased expression of PVR mRNA (PMID 22634610)
- [INS protein co-treated with the compound] results in increased expression of PXDN mRNA (PMID 22634610)
- [INS protein co-treated with the compound] results in increased expression of PYCR1 mRNA (PMID 22634610)
- [INS protein co-treated with the compound] results in increased expression of QKI mRNA (PMID 22634610)
- [INS protein co-treated with the compound] results in increased expression of QTMAN mRNA (PMID 22634610)
- [INS protein co-treated with the compound] results in increased expression of R3HCC1 mRNA (PMID 22634610)
- [INS protein co-treated with the compound] results in increased expression of RABEPK mRNA (PMID 22634610)
- [INS protein co-treated with the compound] results in increased expression of RAD50 mRNA (PMID 22634610)
- [INS protein co-treated with the compound] results in increased expression of RAP2B mRNA (PMID 22634610)
- [INS protein co-treated with the compound] results in increased expression of RB1CC1 mRNA (PMID 22634610)
- [INS protein co-treated with the compound] results in increased expression of RBM14 mRNA (PMID 22634610)
- [INS protein co-treated with the compound] results in increased expression of RBM15 mRNA (PMID 22634610)
- [INS protein co-treated with the compound] results in increased expression of RCN2 mRNA (PMID 22634610)
- [INS protein co-treated with the compound] results in increased expression of REEP2 mRNA (PMID 22634610)
- [INS protein co-treated with the compound] results in increased expression of REST mRNA (PMID 22634610)
- [INS protein co-treated with the compound] results in increased expression of RGS12 mRNA (PMID 22634610)
- [INS protein co-treated with the compound] results in increased expression of RMND5B mRNA (PMID 22634610)
- [INS protein co-treated with the compound] results in increased expression of RNASET2B mRNA (PMID 22634610)
- [INS protein co-treated with the compound] results in increased expression of RNF20 mRNA (PMID 22634610)
- [INS protein co-treated with the compound] results in increased expression of RNF24 mRNA (PMID 22634610)
- [INS protein co-treated with the compound] results in increased expression of ROCK1 mRNA (PMID 22634610)
- [INS protein co-treated with the compound] results in increased expression of RPA1 mRNA (PMID 22634610)
- [INS protein co-treated with the compound] results in increased expression of RPA2 mRNA (PMID 22634610)
- [INS protein co-treated with the compound] results in increased expression of RPL35 mRNA (PMID 22634610)
- [INS protein co-treated with the compound] results in increased expression of RPLP2 mRNA (PMID 22634610)
- [INS protein co-treated with the compound] results in increased expression of RPN1 mRNA (PMID 22634610)
- [INS protein co-treated with the compound] results in increased expression of RPS5 mRNA (PMID 22634610)
- [INS protein co-treated with the compound] results in increased expression of RPS6KA1 mRNA (PMID 22634610)
- [INS protein co-treated with the compound] results in increased expression of S100G mRNA (PMID 22634610)
- [INS protein co-treated with the compound] results in increased expression of SARS1 mRNA (PMID 22634610)
- [INS protein co-treated with the compound] results in increased expression of SCAF8 mRNA (PMID 22634610)
- [INS protein co-treated with the compound] results in increased expression of SDAD1 mRNA (PMID 22634610)
- [INS protein co-treated with the compound] results in increased expression of SDHD mRNA (PMID 22634610)
- [INS protein co-treated with the compound] results in increased expression of SEC14L2 mRNA (PMID 22634610)
- [INS protein co-treated with the compound] results in increased expression of SEPHS2 mRNA (PMID 22634610)
- [INS protein co-treated with the compound] results in increased expression of SEPTIN11 mRNA (PMID 22634610)
- [INS protein co-treated with the compound] results in increased expression of SEPTIN2 mRNA (PMID 22634610)
- [INS protein co-treated with the compound] results in increased expression of SERTAD2 mRNA (PMID 22634610)
- [INS protein co-treated with the compound] results in increased expression of SET mRNA (PMID 22634610)
- [INS protein co-treated with the compound] results in increased expression of SFPQ mRNA (PMID 22634610)
- [INS protein co-treated with the compound] results in increased expression of SH3BGRL2 mRNA (PMID 22634610)
- [INS protein co-treated with the compound] results in increased expression of SIAE mRNA (PMID 22634610)
- [INS protein co-treated with the compound] results in increased expression of SKIL mRNA (PMID 22634610)
- [INS protein co-treated with the compound] results in increased expression of SLBP mRNA (PMID 22634610)
- [INS protein co-treated with the compound] results in increased expression of SLC12A4 mRNA (PMID 22634610)
- [INS protein co-treated with the compound] results in increased expression of SLC13A4 mRNA (PMID 22634610)
- [INS protein co-treated with the compound] results in increased expression of SLC15A2 mRNA (PMID 22634610)
- [INS protein co-treated with the compound] results in increased expression of SLC16A2 mRNA (PMID 22634610)
- [INS protein co-treated with the compound] results in increased expression of SLC25A33 mRNA (PMID 22634610)
- [INS protein co-treated with the compound] results in increased expression of SLC39A8 mRNA (PMID 22634610)
- [INS protein co-treated with the compound] results in increased expression of SLC4A7 mRNA (PMID 22634610)
- [INS protein co-treated with the compound] results in increased expression of SLCO4C1 mRNA (PMID 22634610)
- [INS protein co-treated with the compound] results in increased expression of SMARCA5 mRNA (PMID 22634610)
- [INS protein co-treated with the compound] results in increased expression of SMC4 mRNA (PMID 22634610)
- [INS protein co-treated with the compound] results in increased expression of SNRNP40 mRNA (PMID 22634610)
- [INS protein co-treated with the compound] results in increased expression of SNRPD1 mRNA (PMID 22634610)
- [INS protein co-treated with the compound] results in increased expression of SNX6 mRNA (PMID 22634610)
- [INS protein co-treated with the compound] results in increased expression of SPART mRNA (PMID 22634610)
- [INS protein co-treated with the compound] results in increased expression of SPATS2 mRNA (PMID 22634610)
- [INS protein co-treated with the compound] results in increased expression of SPEER4COS mRNA (PMID 22634610)
- [INS protein co-treated with the compound] results in increased expression of SRPK1 mRNA (PMID 22634610)
- [INS protein co-treated with the compound] results in increased expression of SRSF4 mRNA (PMID 22634610)
- [INS protein co-treated with the compound] results in increased expression of STON1 mRNA (PMID 22634610)
- [INS protein co-treated with the compound] results in increased expression of STRN mRNA (PMID 22634610)
- [INS protein co-treated with the compound] results in increased expression of STT3B mRNA (PMID 22634610)
- [INS protein co-treated with the compound] results in increased expression of SUCLA2 mRNA (PMID 22634610)
- [INS protein co-treated with the compound] results in increased expression of SYNJ1 mRNA (PMID 22634610)
- [INS protein co-treated with the compound] results in increased expression of TAF13 mRNA (PMID 22634610)
- [INS protein co-treated with the compound] results in increased expression of TAPT1 mRNA (PMID 22634610)
- [INS protein co-treated with the compound] results in increased expression of TARS2 mRNA (PMID 22634610)
- [INS protein co-treated with the compound] results in increased expression of TCL1B5 mRNA (PMID 22634610)
- [INS protein co-treated with the compound] results in increased expression of TENM4 mRNA (PMID 22634610)
- [INS protein co-treated with the compound] results in increased expression of TENT4B mRNA (PMID 22634610)
- [INS protein co-treated with the compound] results in increased expression of TFE3 mRNA (PMID 22634610)
- [INS protein co-treated with the compound] results in increased expression of TGOLN1 mRNA (PMID 22634610)
- [INS protein co-treated with the compound] results in increased expression of THADA mRNA (PMID 22634610)
- [INS protein co-treated with the compound] results in increased expression of THAP11 mRNA (PMID 22634610)
- [INS protein co-treated with the compound] results in increased expression of THOC7 mRNA (PMID 22634610)
- [INS protein co-treated with the compound] results in increased expression of TIMD2 mRNA (PMID 22634610)
- [INS protein co-treated with the compound] results in increased expression of TIMP3 mRNA (PMID 22634610)
- [INS protein co-treated with the compound] results in increased expression of TM9SF3 mRNA (PMID 22634610)
- [INS protein co-treated with the compound] results in increased expression of TMC8 mRNA (PMID 22634610)
- [INS protein co-treated with the compound] results in increased expression of TMED1 mRNA (PMID 22634610)
- [INS protein co-treated with the compound] results in increased expression of TMEM128 mRNA (PMID 22634610)
- [INS protein co-treated with the compound] results in increased expression of TMEM186 mRNA (PMID 22634610)
- [INS protein co-treated with the compound] results in increased expression of TMEM64 mRNA (PMID 22634610)
- [INS protein co-treated with the compound] results in increased expression of TMX3 mRNA (PMID 22634610)
- [INS protein co-treated with the compound] results in increased expression of TNFRSF9 mRNA (PMID 22634610)
- [INS protein co-treated with the compound] results in increased expression of TOM1L2 mRNA (PMID 22634610)
- [INS protein co-treated with the compound] results in increased expression of TOMM22 mRNA (PMID 22634610)
- [INS protein co-treated with the compound] results in increased expression of TOP2A mRNA (PMID 22634610)
- [INS protein co-treated with the compound] results in increased expression of TPM3 mRNA (PMID 22634610)
- [INS protein co-treated with the compound] results in increased expression of TRIM36 mRNA (PMID 22634610)
- [INS protein co-treated with the compound] results in increased expression of TRIM62 mRNA (PMID 22634610)
- [INS protein co-treated with the compound] results in increased expression of TRIM75 mRNA (PMID 22634610)
- [INS protein co-treated with the compound] results in increased expression of TRIP6 mRNA (PMID 22634610)
- [INS protein co-treated with the compound] results in increased expression of TRMU mRNA (PMID 22634610)
- [INS protein co-treated with the compound] results in increased expression of TRP53BP1 mRNA (PMID 22634610)
- [INS protein co-treated with the compound] results in increased expression of TSC1 mRNA (PMID 22634610)
- [INS protein co-treated with the compound] results in increased expression of TSHZ1 mRNA (PMID 22634610)
- [INS protein co-treated with the compound] results in increased expression of TSPAN14 mRNA (PMID 22634610)
- [INS protein co-treated with the compound] results in increased expression of TTC7B mRNA (PMID 22634610)
- [INS protein co-treated with the compound] results in increased expression of TTR mRNA (PMID 22634610)
- [INS protein co-treated with the compound] results in increased expression of TUFT1 mRNA (PMID 22634610)
- [INS protein co-treated with the compound] results in increased expression of TULP4 mRNA (PMID 22634610)
- [INS protein co-treated with the compound] results in increased expression of TUT7 mRNA (PMID 22634610)
- [INS protein co-treated with the compound] results in increased expression of UBE2R2 mRNA (PMID 22634610)
- [INS protein co-treated with the compound] results in increased expression of UBE2T mRNA (PMID 22634610)
- [INS protein co-treated with the compound] results in increased expression of UBFD1 mRNA (PMID 22634610)
- [INS protein co-treated with the compound] results in increased expression of UBP1 mRNA (PMID 22634610)
- [INS protein co-treated with the compound] results in increased expression of UCHL1 mRNA (PMID 22634610)
- [INS protein co-treated with the compound] results in increased expression of ULK2 mRNA (PMID 22634610)
- [INS protein co-treated with the compound] results in increased expression of UPF2 mRNA (PMID 22634610)
- [INS protein co-treated with the compound] results in increased expression of UPF3B mRNA (PMID 22634610)
- [INS protein co-treated with the compound] results in increased expression of USP16 mRNA (PMID 22634610)
- [INS protein co-treated with the compound] results in increased expression of USP48 mRNA (PMID 22634610)
- [INS protein co-treated with the compound] results in increased expression of USP9X mRNA (PMID 22634610)
- [INS protein co-treated with the compound] results in increased expression of VGLL3 mRNA (PMID 22634610)
- [INS protein co-treated with the compound] results in increased expression of VHL mRNA (PMID 22634610)
- [INS protein co-treated with the compound] results in increased expression of VPS13A mRNA (PMID 22634610)
- [INS protein co-treated with the compound] results in increased expression of VPS26A mRNA (PMID 22634610)
- [INS protein co-treated with the compound] results in increased expression of VTI1A mRNA (PMID 22634610)
- [INS protein co-treated with the compound] results in increased expression of WASF2 mRNA (PMID 22634610)
- [INS protein co-treated with the compound] results in increased expression of WBP4 mRNA (PMID 22634610)
- [INS protein co-treated with the compound] results in increased expression of WDR5 mRNA (PMID 22634610)
- [INS protein co-treated with the compound] results in increased expression of WDR6 mRNA (PMID 22634610)
- [INS protein co-treated with the compound] results in increased expression of WDR7 mRNA (PMID 22634610)
- [INS protein co-treated with the compound] results in increased expression of WIPF1 mRNA (PMID 22634610)
- [INS protein co-treated with the compound] results in increased expression of WTAP mRNA (PMID 22634610)
- [INS protein co-treated with the compound] results in increased expression of XPNPEP3 mRNA (PMID 22634610)
- [INS protein co-treated with the compound] results in increased expression of YAP1 mRNA (PMID 22634610)
- [INS protein co-treated with the compound] results in increased expression of YPEL3 mRNA (PMID 22634610)
- [INS protein co-treated with the compound] results in increased expression of ZFP207 mRNA (PMID 22634610)
- [INS protein co-treated with the compound] results in increased expression of ZFP422-PS mRNA (PMID 22634610)
- [INS protein co-treated with the compound] results in increased expression of ZFP750 mRNA (PMID 22634610)
- [INS protein co-treated with the compound] results in increased expression of ZFP85 mRNA (PMID 22634610)
- [INS protein co-treated with the compound] results in increased expression of ZMAT2 mRNA (PMID 22634610)
- [INS protein co-treated with Troglitazone] results in increased uptake of the compound (PMID 9589670)
- INS protein results in decreased abundance of the compound (PMID 1890151, 9124547)
- INS protein results in increased uptake of the compound (PMID 11162573, 20943792, 22569348)
- Oleic Acid inhibits the reaction [INS protein results in increased uptake of the compound] (PMID 23348005)
- Plant Extracts inhibits the reaction [the compound results in decreased susceptibility to INS protein] (PMID 24262486)
- Quercetin inhibits the reaction [Oleic Acid inhibits the reaction [INS protein results in increased uptake of the compound]] (PMID 23348005)
- Quercetin inhibits the reaction [TNF protein inhibits the reaction [INS protein results in increased uptake of the compound]] (PMID 20943792)
- [Resveratrol co-treated with INS protein] results in decreased abundance of the compound (PMID 20828608)
- Resveratrol inhibits the reaction [INS protein results in increased uptake of the compound] (PMID 18555852)
- Resveratrol promotes the reaction [INS protein results in increased uptake of the compound] (PMID 22569348)
- Silymarin inhibits the reaction [Oleic Acid inhibits the reaction [INS protein results in increased uptake of the compound]] (PMID 23348005)
- Sirolimus inhibits the reaction [INS protein results in increased import of the compound] (PMID 15358118)
- Sirolimus promotes the reaction [INS protein results in increased transport of the compound] (PMID 18303120)
- [Sirolimus results in decreased activity of MTOR protein] inhibits the reaction [[the compound co-treated with INS protein] results in increased expression of PTEN protein] (PMID 18303120)
- [Sirolimus results in decreased activity of MTOR protein] promotes the reaction [INS protein results in increased transport of the compound] (PMID 18303120)
- TNF protein inhibits the reaction [INS protein results in increased uptake of the compound] (PMID 20943792)
- Troglitazone promotes the reaction [INS protein results in increased uptake of the compound] (PMID 11162573)
- Vitamin E inhibits the reaction [Oleic Acid inhibits the reaction [INS protein results in increased uptake of the compound]] (PMID 23348005)
- 2-(2-imidazolin-2-yl)-1-phenyl-1H-indole promotes the reaction [the compound results in increased secretion of INS1 protein] (PMID 12475789)
- Alitretinoin inhibits the reaction [the compound results in increased secretion of INS1 protein] (PMID 21670153)
- BL 11282 promotes the reaction [the compound results in increased secretion of INS1 protein] (PMID 12475789)
- Resveratrol inhibits the reaction [the compound results in increased expression of KDR mRNA] (PMID 22983702)
- [Oxygen deficiency co-treated with the compound deficiency] results in increased expression of MMP3 (PMID 24840287)
- Resveratrol inhibits the reaction [[Oxygen deficiency co-treated with the compound deficiency] results in increased expression of MMP3] (PMID 24840287)
- NFKBIA gene mutant form inhibits the reaction [the compound results in increased expression of NCF1 protein] (PMID 22245600)
- Resveratrol inhibits the reaction [the compound results in increased expression of NFE2L2 protein] (PMID 23767859)
- [Oxygen deficiency co-treated with the compound deficiency] results in increased expression of NOS2 protein (PMID 24840287)
- Resveratrol inhibits the reaction [[Oxygen deficiency co-treated with the compound deficiency] results in increased expression of NOS2 protein] (PMID 24840287)
- [the compound affects the activity of NOS3 protein] which results in increased chemical synthesis of Superoxides (PMID 11901190)
- [the compound co-treated with Oxygen deficiency] results in decreased expression of NOS3 mRNA (PMID 18227068)
- [the compound co-treated with Oxygen deficiency] results in decreased expression of NOS3 protein (PMID 18227068)
- [the compound results in increased chemical synthesis of Superoxides] which results in decreased expression of NOS3 (PMID 15490108)
- 2-(4-morpholinyl)-8-phenyl-4H-1-benzopyran-4-one inhibits the reaction [the compound results in increased expression of PTGS2 protein] (PMID 15213311)
- Acetylcysteine inhibits the reaction [the compound results in increased expression of PTGS2 protein] (PMID 15213311)
- pyrrolidine dithiocarbamic acid inhibits the reaction [the compound results in increased expression of PTGS2 protein] (PMID 15213311)
- Wortmannin inhibits the reaction [the compound results in increased expression of PTGS2 protein] (PMID 15213311)
- Resveratrol inhibits the reaction [the compound results in increased acetylation of RELA protein] (PMID 24894401)
- [Carbonyl Cyanide m-Chlorophenyl Hydrazone results in decreased abundance of Superoxides] inhibits the reaction [the compound results in increased expression of SERPINE1 mRNA] (PMID 11050244)
- the compound promotes the reaction [SP1 protein results in increased expression of SERPINE1 mRNA] (PMID 11050244)
- [manganese(III)-tetrakis(4-benzoic acid)porphyrin results in decreased abundance of Superoxides] inhibits the reaction [the compound results in increased expression of SERPINE1 mRNA] (PMID 11050244)
- [Thenoyltrifluoroacetone results in decreased abundance of Superoxides] inhibits the reaction [the compound results in increased expression of SERPINE1 mRNA] (PMID 11050244)
- the compound inhibits the reaction [Cytochalasin B binds to SLC2A1 protein] (PMID 8942661)
- the compound inhibits the reaction [SLC2A2 protein results in increased uptake of Dehydroascorbic Acid] (PMID 23396969)
- the compound inhibits the reaction [SLC2A8 protein results in increased uptake of Dehydroascorbic Acid] (PMID 23396969)
- [the compound co-treated with TNF protein] results in increased expression of SOD2 protein (PMID 19136606)
- [the compound results in increased chemical synthesis of Superoxides] which results in decreased phosphorylation of SP1 protein (PMID 11696579)
- [the compound results in increased chemical synthesis of Superoxides] which results in increased O-linked glycosylation of SP1 protein (PMID 11696579)
- [Carbonyl Cyanide m-Chlorophenyl Hydrazone results in decreased abundance of Superoxides] inhibits the reaction [the compound results in increased expression of TGFB1 mRNA] (PMID 11050244)
- [manganese(III)-tetrakis(4-benzoic acid)porphyrin results in decreased abundance of Superoxides] inhibits the reaction [the compound results in increased expression of TGFB1 mRNA] (PMID 11050244)
- [Thenoyltrifluoroacetone results in decreased abundance of Superoxides] inhibits the reaction [the compound results in increased expression of TGFB1 mRNA] (PMID 11050244)
- [the compound co-treated with TNF protein] results in increased chemical synthesis of Peroxynitrous Acid (PMID 19136606)
- [the compound co-treated with TNF protein] results in increased chemical synthesis of Superoxides (PMID 19136606)
- the compound promotes the reaction [TNF protein results in increased expression of VCAM1 protein] (PMID 19136606)
- Folic Acid inhibits the reaction [the compound results in increased expression of YAP1 mRNA] (PMID 30213067)
- Folic Acid inhibits the reaction [the compound results in increased phosphorylation of YAP1 protein] (PMID 30213067)

Effects on cell and tissue processes:
- [Oxygen deficiency co-treated with the compound deficiency] affects activation of cysteine-type endopeptidase activity, in Brain, Neurons, Cells, Cultured (PMID 24840287)
- Resveratrol inhibits the reaction [[Oxygen deficiency co-treated with the compound deficiency] affects activation of cysteine-type endopeptidase activity], in Brain, Neurons, Cells, Cultured (PMID 24840287)
- Folic Acid inhibits the reaction [the compound results in increased angiogenesis], in Retina, Endothelial Cells, Cell Line (PMID 30213067)
- the compound results in increased angiogenesis, in Retina, Endothelial Cells, Cell Line (PMID 30213067)
- Diltiazem inhibits the reaction [[[the compound results in increased abundance of Calcium] which results in increased activity of CASP3 protein] which results in increased apoptotic process], in Muscle, Smooth, Vascular, Myocytes, Smooth Muscle, Cells, Cultured (PMID 20973294)
- Diltiazem inhibits the reaction [[the compound results in increased abundance of Calcium] which results in increased apoptotic process], in Muscle, Smooth, Vascular, Myocytes, Smooth Muscle, Cells, Cultured (PMID 20973294)
- [[the compound results in increased abundance of Calcium] which results in increased activity of CASP3 protein] which results in increased apoptotic process, in Muscle, Smooth, Vascular, Myocytes, Smooth Muscle, Cells, Cultured (PMID 20973294)
- [the compound results in increased abundance of Calcium] which results in increased apoptotic process, in Muscle, Smooth, Vascular, Myocytes, Smooth Muscle, Cells, Cultured (PMID 20973294)
- Folic Acid inhibits the reaction [the compound results in increased cell migration], in Retina, Endothelial Cells, Cell Line (PMID 30213067)
- the compound results in increased cell migration, in Retina, Endothelial Cells, Cell Line (PMID 30213067)
- 2-(4-morpholinyl)-8-phenyl-4H-1-benzopyran-4-one inhibits the reaction [the compound results in increased cell population proliferation], in Mesangial Cells, Cells, Cultured (PMID 15213311)
- Aspirin inhibits the reaction [the compound results in increased cell population proliferation], in Mesangial Cells, Cells, Cultured (PMID 15213311)
- Folic Acid inhibits the reaction [the compound results in increased cell population proliferation], in Retina, Endothelial Cells, Cell Line (PMID 30213067)
- the compound results in increased cell population proliferation, in Mesangial Cells, Cells, Cultured (PMID 15213311, 23767859)
- the compound results in increased cell population proliferation, in Retina, Endothelial Cells, Cell Line (PMID 30213067)
- N-(2-cyclohexyloxy-4-nitrophenyl)methanesulfonamide inhibits the reaction [the compound results in increased cell population proliferation], in Mesangial Cells, Cells, Cultured (PMID 15213311)
- [NUPR1 co-treated with the compound] results in increased cell population proliferation, in Insulin-Secreting Cells (PMID 16822955)
- Resveratrol inhibits the reaction [the compound results in increased cell population proliferation], in Mesangial Cells, Cells, Cultured (PMID 23767859)
- Folic Acid inhibits the reaction [the compound results in increased cellular metabolic process], in Retina, Endothelial Cells, Cell Line (PMID 30213067)
- the compound results in increased cellular metabolic process, in Retina, Endothelial Cells, Cell Line (PMID 30213067)
- the compound inhibits the reaction [Glucagon results in decreased lipid biosynthetic process], in Fetus, Hepatocytes, Cells, Cultured (PMID 2667643)
- [the compound co-treated with TNF protein] results in increased lipid catabolic process, in 3T3-L1 Cells (PMID 14693700)
- the compound inhibits the reaction [INS protein inhibits the reaction [Norepinephrine results in increased lipid catabolic process]], in Adipocytes (PMID 3516827)
- the compound results in increased lipid oxidation (PMID 22425406)
- [Oxygen deficiency co-treated with the compound deficiency] affects positive regulation of apoptotic signaling pathway, in Brain, Neurons, Cells, Cultured (PMID 24840287)
- Resveratrol inhibits the reaction [[Oxygen deficiency co-treated with the compound deficiency] affects positive regulation of apoptotic signaling pathway], in Brain, Neurons, Cells, Cultured (PMID 24840287)
- the compound affects positive regulation of cell population proliferation, in Muscle, Smooth, Vascular (PMID 24659233)
- [Oxygen deficiency co-treated with the compound deficiency] affects positive regulation of nitric oxide biosynthetic process, in Brain, Neurons, Cells, Cultured (PMID 24840287)
- Resveratrol inhibits the reaction [[Oxygen deficiency co-treated with the compound deficiency] affects positive regulation of nitric oxide biosynthetic process], in Brain, Neurons, Cells, Cultured (PMID 24840287)
- the compound results in increased protein nitrosylation (PMID 22425406)

Compound: Glucose (MeSH D005947)
